# Liver extract and flavin adenine dinucleotide
KEGG drug D04959
Also called: Liver extract and flavin adenine dinucleotide sodium; Adelavin (TN)

Properties:
Component: Liver extract, (Flavin adenine dinucleotide | Flavin adenine dinucleotide sodium)

Efficacy:
Liver function improving agent

Classification:
Therapeutic category of drugs in Japan > 3  Agents affecting metabolism > 32  Nutrients, tonics > 326  Organotherapeutics > 3262  Hepatic agents

Comment:
Therapeutic category: 3262
Product: D04959<JP>

Cross-references:
PubChem: 17398233
